Curated chemical-gene interactions, Comparative Toxicogenomics Database
Organism: Homo sapiens

The compound results in increased expression of mRNA:
- CYP3A4, NR1I2 (PMID 30303438)

Interactions in context:
- ABCB1 protein results in increased transport of the compound (PMID 23200901)
- [Cyclosporine results in decreased activity of ABCB1 protein] which results in decreased transport of the compound (PMID 23200901)
- [Verapamil results in decreased activity of ABCB1 protein] which results in decreased transport of the compound (PMID 23200901)
- [verlukast results in decreased activity of ABCC2 protein] which results in decreased transport of the compound (PMID 23200901)
- [3-(6-isobutyl-9-methoxy-1,4-dioxo-1,2,3,4,6,7,12,12a-octahydropyrazino(1',2'-1,6)pyrido(3,4-b)indol-3-yl)propionic acid tert-butyl ester results in decreased activity of ABCG2 protein] which results in decreased transport of the compound (PMID 23200901)
- ABCG2 protein results in increased transport of the compound (PMID 23200901)
- CYP1A2 protein results in increased metabolism of the compound (PMID 21550385)
- CYP2C19 protein results in increased metabolism of the compound (PMID 21550385)
- CYP2C8 protein results in increased metabolism of the compound (PMID 21550385)
- CYP2D6 protein results in increased metabolism of the compound (PMID 21550385)
- CYP2E1 protein results in increased metabolism of the compound (PMID 21550385)
- [Aconitine co-treated with mesaconitine co-treated with the compound] results in increased expression of CYP3A4 mRNA (PMID 30303438)
- CYP3A4 protein results in increased metabolism of the compound (PMID 21550385)
- CYP3A5 protein results in increased metabolism of the compound (PMID 21550385)

Compound: hypaconitine (MeSH C058309)
